gfra3 (ZFIN:ZDB-GENE-110512-1)
GO-CAM causal activity model. Organism: Danio rerio.

Annotated activities:
- gfra3 acts causally upstream of or within branchiomeric skeletal muscle development [mutant phenotype: PMID 21490065]